Inhibition, IKK complex
Key event 1574, AOP-Wiki

Level of organisation: Molecular
Downstream events: Inhibition, Nuclear factor kappa B (NF-kB)

Part of:
- IKK complex inhibition leading to liver injury (AOP 278, as molecular initiating event)

How it works:
The IKK complex consists of 3 subunits: IKKa, IKKb and NEMO. Normally, this complex can activate NFkB signaling. However, in this MIE, this complex will be disturbed in such a way it can not perform that function anymore. Currently, 3 types of IKK disturbances have been described: (Gupta et al. 2010)
- Adenosine triphosphate (ATP) analogues (e.g. beta-carboline, SC-839): specific IKK interaction, preference for IKK subunits(Kishore et al. 2003)
- Allosteric effect on IKK complex (Burke et al. 2003)
- Interaction with Cys-179 in activation loop of IKKb
- List of Cys-179 interacting compounds: (Heyninck et al. 2014)
However, not many studies performed tests on compounds of interest to identify the specific mechanisms of IKK complex inhibition (Gupta et al. 2010).

How it is measured or detected:
Interaction compound-IKK complex: Western blot with IKK antibodies in purified IKK complexes (Heyninck et al. 2014).
IKK activity: In vitro IKK kinase assay (CycLex IKKb inhibitor screening kit) (Heyninck et al. 2014).
Specific Cys-179 interaction: Mutant IKKb treatment followed by Western blotting with antiFLAG (Heyninck et al. 2014).

References:
Burke, J.R. et al., 2003. BMS-345541 is a highly selective inhibitor of I??B kinase that binds at an allosteric site of the enzyme and blocks NF-??B-dependent transcription in mice. Journal of Biological Chemistry, 278(3), pp.1450–1456.
Gupta, S.C. et al., 2010. Inhibiting NF-??B activation by small molecules as a therapeutic strategy. Biochimica et Biophysica Acta - Gene Regulatory Mechanisms, 1799(10–12), pp.775–787. Available at: http://dx.doi.org/10.1016/j.bbagrm.2010.05.004.
Heyninck, K. et al., 2014. Withaferin A inhibits NF-kappaB activation by targeting cysteine 179 in IKKβ. Biochemical Pharmacology, 91(4), pp.501–509. Available at: http://dx.doi.org/10.1016/j.bcp.2014.08.004.
Kishore, N. et al., 2003. A selective IKK-2 inhibitor blocks NF-κB-dependent gene expression in interleukin-1β-stimulated synovial fibroblasts. Journal of Biological Chemistry, 278(35), pp.32861–32871.
Zhou, P. et al., 2010. Flavokawain B, the hepatotoxic constituent from kava root, induces GSH-sensitive oxidative stress through modulation of IKK/NF- B and MAPK signaling pathways. The FASEB Journal, 24(12), pp.4722–4732. Available at: http://www.fasebj.org/cgi/doi/10.1096/fj.10-163311.